LNPEP: innate immunity interactions
Curated in InnateDB. Organism: Homo sapiens.

- STAT5B physically associates with LNPEP gene (physical association; LNPEP DNA). chromatin immunoprecipitation array, CD4-positive, alpha-beta T cell, peripheral blood, PMID 24497979